Organism: Homo sapiens

Regulation collected from pathway and interaction resources:
TRPM6 (Transient receptor potential cation channel subfamily M member 6) activates (majority of sources) or inhibits [this gene product] [HPRD, RLIMS-P, SIGNOR, TRIP, Wang; PMID 14976260, 26563869, 24858416, 24385424]
[this gene product] ([this gene product]) acts on [this gene product] [HPRD, Kinexus, PhosphoSite, iPTMnet, phosphoELM; PMID 14594813, 15781465, 18365021]
RACK1 (Small ribosomal subunit protein RACK1) inhibits [this gene product] [TRIP; PMID 18258429]
Signalling regulators without a cited paper, each activates [this gene product]: MLKL [KEGG]
Phosphorylation at Thr1163 by [this gene product] [KEA, PhosphoSite; PMID 18365021]
Phosphorylation at Ser1191 by [this gene product] [KEA, PhosphoSite; PMID 18365021]
Phosphorylation at Ser1193 by [this gene product] [KEA, PhosphoSite; PMID 18365021]
Phosphorylation at Ser1255 by [this gene product] [KEA, PhosphoSite, RLIMS-P; PMID 18365021, 28220887]
Phosphorylation at Ser1258 by [this gene product] [KEA, PhosphoSite; PMID 18365021]
Phosphorylation at Thr1265 by [this gene product] [KEA, PhosphoSite; PMID 18365021]
Phosphorylation at Ser1271 by [this gene product] [KEA, PhosphoSite; PMID 18365021]
Phosphorylation at Ser1287 by [this gene product] [KEA, PhosphoSite; PMID 18365021]
Phosphorylation at Ser1358 by [this gene product] [KEA, PhosphoSite; PMID 18365021]
Phosphorylation at Ser1387 by [this gene product] [KEA, PhosphoSite; PMID 18365021]
Phosphorylation at Ser1390 by [this gene product] [KEA, PhosphoSite; PMID 18365021]
Phosphorylation at Ser1404 by [this gene product] [HPRD, KEA, PhosphoSite; PMID 18365021]
Phosphorylation at Thr1405 by [this gene product] [KEA, PhosphoSite; PMID 18365021]
Phosphorylation at Ser1407 by [this gene product] [KEA, PhosphoSite; PMID 18365021]
Phosphorylation at Thr1435 by [this gene product] [KEA, PhosphoSite; PMID 18365021]
Phosphorylation at Ser1446 by [this gene product] [KEA, PhosphoSite; PMID 18365021]
Phosphorylation at Thr1455 by [this gene product] [KEA, PhosphoSite; PMID 18365021]
Phosphorylation at Ser1456 by [this gene product] [KEA, PhosphoSite; PMID 18365021]
Phosphorylation at Ser1463 by [this gene product] [KEA, PhosphoSite; PMID 18365021]
Phosphorylation at Ser1468 by [this gene product] [KEA, PhosphoSite; PMID 18365021]
Phosphorylation at Thr1471 by [this gene product] [KEA, PhosphoSite; PMID 18365021]
Phosphorylation at Ser1476 by [this gene product] [KEA, PhosphoSite; PMID 18365021]
Phosphorylation at Ser1477 by [this gene product] [HPRD, KEA, PhosphoSite, phosphoELM; PMID 18365021]
Phosphorylation at Thr1482 by [this gene product] [KEA, PhosphoSite, RLIMS-P; PMID 18365021, 25079291]
Phosphorylation at Ser1493 by [this gene product] [KEA, PhosphoSite; PMID 18365021]
Phosphorylation at Thr1505 by [this gene product] [KEA, PhosphoSite; PMID 18365021]
Phosphorylation at Thr1508 by [this gene product] [KEA, PhosphoSite; PMID 18365021]
Phosphorylation at Ser1513 by [this gene product] [HPRD, PhosphoSite, RLIMS-P; PMID 18365021]
Phosphorylation at Ser1527 by [this gene product] [KEA, PhosphoSite; PMID 18365021]
Phosphorylation at Ser1533 by [this gene product] [KEA, PhosphoSite; PMID 18365021]
Phosphorylation at Thr1537 by [this gene product] [KEA, PhosphoSite; PMID 18365021]
Phosphorylation at Thr1542 by [this gene product] [KEA, PhosphoSite; PMID 18365021]
Phosphorylation at Ser1543 by [this gene product] [KEA, PhosphoSite; PMID 18365021]
Phosphorylation at Thr1551 by [this gene product] [KEA, PhosphoSite; PMID 18365021]
Phosphorylation at Ser1567 by [this gene product] [KEA, PhosphoSite, RLIMS-P; PMID 15781465, 18365021, 25079291, 28220887]
Phosphorylation at Ser1569 by [this gene product] [HPRD, PhosphoSite, RLIMS-P; PMID 18365021]
Phosphorylation at Thr1583 by [this gene product] [KEA, PhosphoSite; PMID 18365021]
Phosphorylation at Ser1598 by [this gene product] [KEA, PhosphoSite; PMID 18365021]
Phosphorylation at Ser1615 by [this gene product] [KEA, PhosphoSite; PMID 18365021]
Phosphorylation at Ser1660 by [this gene product] [KEA, PhosphoSite; PMID 18365021]
Phosphorylation at Thr1685 by [this gene product] [KEA, PhosphoSite; PMID 18365021]
Phosphorylation at Ser1695 by [this gene product] [KEA, PhosphoSite; PMID 18365021]
Phosphorylation at Ser1779 by [this gene product] [KEA, PhosphoSite; PMID 18365021]
Phosphorylation at Thr1830 by [this gene product] [KEA, PhosphoSite; PMID 18365021]
Phosphorylation at Ser1851 by [this gene product] [KEA, PhosphoSite; PMID 18365021]
Phosphorylation at Ser1860 by [this gene product] [KEA, PhosphoSite; PMID 18365021]

Intercellular roles and location: intracellular, ion channel, peripheral, plasma membrane, transmembrane, transporter

Target: TRPM7
Identifier: Q96QT4
Protein name: Transient receptor potential cation channel subfamily M member 7